# ZFP57 (ZFP57 zinc finger protein)

Organism: Homo sapiens
Source: CollecTRI
Content: signed transcription factor to target gene interactions collected from curated and text-mined resources

Targets with no sign in the literature, counted as activated by default (2):
- KDM3A (lysine demethylase 3A): ExTRI; PMID 17938240
- TCL1A (TCL1 family AKT coactivator A): ExTRI; PMID 17938240
